MNXR145536: 2-O-alpha-mannosyl-6-phosphate-D-glycerate hydrolase

Reaction: (R)-glycerate + alpha-D-mannose 6-phosphate + H(+) = 2(alpha-D-Mannosyl-6-phosphate)-D-glycerate + H2O
Mass and charge balanced.
Compounds:
- (R)-glycerate (MNXM1136254; chebi:16659), C3H5O4, charge -1, SMILES O=C([O-])[C@H](O)CO
- alpha-D-mannose 6-phosphate (MNXM1364108; chebi:60332), C6H11O9P, charge -2, SMILES O=P([O-])([O-])OC[C@H]1O[C@H](O)[C@@H](O)[C@@H](O)[C@@H]1O
- H(+) (MNXM1; mnx:PROTON), H, charge 1, SMILES [H+]
- 2(alpha-D-Mannosyl-6-phosphate)-D-glycerate (MNXM734566; biggM:man6pglyc), C9H15O12P, charge -2, SMILES O=C([O-])C(CO)OC1OC(COP(=O)([O-])O)C(O)C(O)C1O
- H2O (WATER; mnx:WATER), H2O, charge 0, SMILES [H]O[H]
EC numbers: 3.2.1.170 (mannosylglycerate hydrolase)

The same reaction in each source database:
- BiGG MANPGH (2-O-alpha-mannosyl-6-phosphate-D-glycerate hydrolase): (R)-Glycerate + D-Mannose 6-phosphate = H2O H2O + 2(alpha-D-Mannosyl-6-phosphate)-D-glycerate
